Drug: Aluminum dichlorohydrate (USP)
KEGG drug D02856

Properties
- Formula: Aly(OH)3y-zClz. nH2O

Efficacy
- Anhidrotic

Classification
- Anatomical Therapeutic Chemical (ATC) classification > D DERMATOLOGICALS > D09 MEDICATED DRESSINGS > D09A MEDICATED DRESSINGS > D09AA Medicated dressings with antiinfectives > D09AA08 Aluminium chlorohydrate
- Anatomical Therapeutic Chemical (ATC) classification > M MUSCULO-SKELETAL SYSTEM > M05 DRUGS FOR TREATMENT OF BONE DISEASES > M05B DRUGS AFFECTING BONE STRUCTURE AND MINERALIZATION > M05BX Other drugs affecting bone structure and mineralization > M05BX02 Aluminium chlorohydrate

Comment
- ATC code: D09AA08 M05BX02
- Chemical structure group: DG00431

Cross-references
- PubChem: 17397013
